Curated chemical-gene interactions, Comparative Toxicogenomics Database
Organism: Homo sapiens

The compound results in decreased expression of protein:
- DAP3 (PMID 16413536)

Compound: 2',3'-dideoxycytidine 5'-triphosphate (MeSH C037406)
